Possible Homo sapiens genes, matched automatically to the figure's text: LYST, PAM, TCFL5, SUCO

Caption: Schematic of the paclitaxel biosynthetic pathway. Paclitaxel is synthesized by the combination of the core taxane and the side chain. The core taxane structure is synthesized by the modification of the taxadiene, which is produced by the cyclization of GGPP. The solid arrows in the pink background mean the steps with known reactions and known enzymes. The solid arrows in the light blue background mean the steps with known reactions but unknown enzymes. The dotted arrows mean the steps with unknown reactions and known enzymes. FPP, farnesyl pyrophosphate; GGPP, geranylgeranyl pyrophosphate. TDC1, Taxadiene synthase; CYP725A2: taxane 13 alpha-hydroxylase; CYP725A1, taxane 10 beta-hydroxylase; TBT, taxoid 2a-O-benzoyl transferase; DBAT, 10-deacetylbaccatin III 10-O-acetyltransferase; PAM, phenylalanine aminomutase.
Paper: Engineered Biosynthesis of Natural Products in Heterologous Hosts. Yunzi Luo, et al. Chem Soc Rev. ;44(15):5265-5290. PMC4510016, F4
Pathway figure: Schematic of the paclitaxel biosynthetic pathway
